Organism: Vibrio harveyi (Beneckea harveyi)

Sub-pathway: 4-aminobenzoate from chorismate
Step 2 of 2: Aminodeoxychorismate lyase, gene pabC, UniProt Q56693, EC 4.1.3.38
  4-amino-4-deoxychorismate = 4-aminobenzoate + pyruvate + H(+) [RHEA:16201]
  Cofactors: pyridoxal 5'-phosphate

Pathway: tetrahydrofolate biosynthesis (cofactor biosynthesis) in Vibrio harveyi (Beneckea harveyi).
